Olfr514 (MGI:MGI:3030348)
Organism: Mus musculus
Type: Gene Ontology causal activity model

Annotated activities:
- Or10a48 acts causally upstream of or within sensory perception of smell [sequence alignment: PMID 14611657]
- Or10a48 acts causally upstream of or within G protein-coupled receptor signaling pathway [sequence alignment: PMID 14611657]
- Or10a48 has olfactory receptor activity [sequence alignment: PMID 14611657]
Other statements:
- Or10a48 (located in membrane) [sequence alignment: PMID 14611657]